Organism: Homo sapiens
Source: UniProt family, family

Members (6):
1. HSD3B1, HSD3B2, HSD3B7, NSDHL, SDR42E1, SDR42E2

Category: 3-beta-HSD